MNXR200912: reaction in the MetaNetX namespace

Reaction: a fatty acid (MNXM1371144) + a 2-acyl-sn-glycero-3-phospholipid (MNXM742381) = a glycerophospholipid (MNXM742070) + H2O (WATER)
Not balanced or not checked.

The same reaction in each source database:
- Rhea 67424: a glycerophospholipid + H2O = a 2-acyl-sn-glycero-3-phospholipid + a fatty acid + H(+)
